Brassinosteroid biosynthesis

ModelSEED model template for mycobacteria. Each reaction is followed by the functional roles that bring it into a model.

NAD + Campest-4-en-3beta-ol <=> NADH + H+ + Campest-4-en-3-one (rxn07272; gapfilling)
NADPH + H+ + Campest-4-en-3-one <=> NADP + 5alpha-Campestan-3-one (rxn07273; conditional)
NADPH + O2 + H+ + 5alpha-Campestan-3-one <=> H2O + NADP + 22alpha-Hydroxy-5alpha-campestan-3-one (rxn07286; conditional)
NADPH + O2 + H+ + 22alpha-Hydroxy-5alpha-campestan-3-one => H2O + NADP + 3-Dehydro-6-deoxoteasterone (rxn21400; gapfilling)
O2 + 3-Dehydro-6-deoxoteasterone <=> H2O + 3-Dehydroteasterone (rxn07289; gapfilling)
O2 + 6-Deoxoteasterone <=> H2O + Teasterone (rxn07288; gapfilling)
3-epi-6-Deoxocathasterone => 2 H+ + 22alpha-Hydroxy-5alpha-campestan-3-one (rxn15702; gapfilling)
NADPH + H+ + 22alpha-Hydroxy-campest-4-en-3-one <=> NADP + 22alpha-Hydroxy-5alpha-campestan-3-one (rxn07280; conditional)
NADPH + O2 + H+ + Campest-4-en-3-one <=> H2O + NADP + 22alpha-Hydroxy-campest-4-en-3-one (rxn07285; conditional)
NADPH + O2 + H+ + 22alpha-Hydroxy-campest-4-en-3-one => H2O + NADP + (22R,23R)-22,23-Dihydroxy-campest-4-en-3-one (rxn15701; gapfilling)
2 H+ + (22R,23R)-22,23-Dihydroxy-campest-4-en-3-one <=> 3-Dehydro-6-deoxoteasterone (rxn15704; gapfilling)